MNXR206932: reaction in the MetaNetX namespace

Reaction: CMP + GP1c alpha = CMP-N-acetyl-beta-neuraminate + GQ1c
Not balanced or not checked.
Compounds:
- CMP (MNXM1103302; chebi:60377), C9H12N3O8P, charge -2, SMILES NC1=NC(=O)N([C@@H]2O[C@H](COP(=O)([O-])[O-])[C@@H](O)[C@H]2O)C=C1
- GP1c alpha (MNXM1563997; vmhM:gp1calpha_hs), C89H147N6O55*, charge 0, SMILES [*]C(=O)N[C@@H](CO[C@@H]1O[C@H](CO)[C@@H](O[C@@H]2O[C@H](CO)[C@H](O)[C@H](O[C@]3(C(=O)O)C[C@H](O)[C@@H](NC(C)=O)[C@H]([C@H](O)[C@@H](CO)O[C@]4(C(=O)O)C[C@H](O)[C@@H](NC(C)=O)[C@H]([C@H](O)[C@@H](CO)O[C@]5(C(=O)O)C[C@H](O[C@H]6O[C@H](CO)[C@H](O)[C@H](O[C@@H]7O[C@H](CO)[C@H](O)[C@H](O[C@]8(C(=O)O)C[C@H](O)[C@@H](NC(C)=O)[C@H]([C@H](O)[C@H](O)CO)O8)[C@H]7O)[C@H]6NC(C)=O)[C@@H](NC(C)=O)[C@H]([C@H](O)[C@H](O)CO)O5)O4)O3)[C@H]2O)[C@H](O)[C@H]1O)[C@H](O)/C=C/CCCCCCCCCCCCC
- CMP-N-acetyl-beta-neuraminate (MNXM1103953; chebi:57812), C20H29N4O16P, charge -2, SMILES CC(=O)N[C@H]1[C@H]([C@H](O)[C@H](O)CO)O[C@](OP(=O)([O-])OC[C@H]2O[C@@H](N3C=CC(N)=NC3=O)[C@H](O)[C@@H]2O)(C(=O)[O-])C[C@@H]1O
- GQ1c (MNXM1564003; vmhM:gq1c_hs), C89H147N6O55*, charge 0, SMILES [*]C(=O)N[C@@H](CO[C@@H]1O[C@H](CO)[C@@H](O[C@@H]2O[C@H](CO)[C@H](O[C@@H]3O[C@H](CO)[C@H](O)[C@H](O[C@@H]4O[C@H](CO)[C@H](O)[C@H](O[C@]5(C(=O)O)C[C@H](O)[C@@H](NC(C)=O)[C@H]([C@H](O)[C@@H](CO)O[C@]6(C(=O)O)C[C@H](O)[C@@H](NC(C)=O)[C@H]([C@H](O)[C@H](O)CO)O6)O5)[C@H]4O)[C@H]3NC(C)=O)[C@H](O[C@]3(C(=O)O)C[C@H](O)[C@@H](NC(C)=O)[C@H]([C@H](O)[C@@H](CO)O[C@]4(C(=O)O)C[C@H](O)[C@@H](NC(C)=O)[C@H]([C@H](O)[C@H](O)CO)O4)O3)[C@H]2O)[C@H](O)[C@H]1O)[C@H](O)/C=C/CCCCCCCCCCCCC

The same reaction in each source database:
- VMH ST8SIA55g: CMP-N-acetyl-beta-neuraminate(2-) + GQ1c => h + CMP + GP1c alpha
